Pathway figure: Retrosynthetic Route for Bioactive Compound 5
Paper: Changing the Reaction Pathway of Silyl-Prins Cyclization by Switching the Lewis Acid: Application to the Synthesis of an Antinociceptive Compound. Carlos Díez-Poza, et al. J Org Chem. 2023 Jun 2;88(11):6776-6783. PMC10242753, S7
